Organism: Saccharomyces cerevisiae (strain RM11-1a) (Baker's yeast)

Member: Folylpolyglutamate synthase, gene MET7, UniProt B3LJR0, EC 6.3.2.17
  (6S)-5,6,7,8-tetrahydrofolyl-(gamma-L-Glu)(n) + L-glutamate + ATP = (6S)-5,6,7,8-tetrahydrofolyl-(gamma-L-Glu)(n+1) + ADP + phosphate + H(+) [RHEA:10580]
  Cofactors: a monovalent cation
  Location: Mitochondrion inner membrane. Mitochondrion matrix. Cytoplasm
  Function: Catalyzes conversion of folates to polyglutamate derivatives allowing concentration of folate compounds in the cell and the intracellular retention of these cofactors, which are important substrates for most of the folate-dependent enzymes that are involved in one-carbon transfer reactions involved in purine, pyrimidine and amino acid synthesis. Required for methionine synthesis and maintenance of intact mitochondrial DNA. Involved in telomere maintenance (By similarity).
  Evidence for the pathway: by similarity

Pathway: tetrahydrofolylpolyglutamate biosynthesis (cofactor biosynthesis) in Saccharomyces cerevisiae (strain RM11-1a) (Baker's yeast).
